N-Glycan precursor biosynthesis, ALG3 to ALG9
KEGG network element N00680, Homo sapiens
Type: Reference

Definition:
G00006+Man-P-Dol -- ALG3 >> ALG9 >> ALG12 >> ALG9 -> G00007

Steps:
(1) G00006+Man-P-Dol ((GlcNAc)2 (Man)5 (PP-Dol)1+Dolichyl phosphate D-mannose) is converted or moved to G00007 ((GlcNAc)2 (Man)9 (PP-Dol)1) by ALG3, then ALG9, then ALG12, then ALG9.

Metabolites:
* G00006
* Man-P-Dol (G10617)
* G00007

Genes:
* ALG3; ALG3, alpha-1,3- mannosyltransferase (GeneID 10195)
* ALG9; ALG9, alpha-1,2-mannosyltransferase (GeneID 79796)
* ALG12; ALG12, alpha-1,6-mannosyltransferase (GeneID 79087)

Network maps:
* N-Glycan biosynthesis (nt06015)

Pathways:
* N-Glycan biosynthesis (hsa00510)
